Source: MetaCyc pathway diagram

Processes:
1. ammonium + APS => adenosine 5'-phosphoramidate + sulfate + 2 H+
   catalysed by: adenylyl sulphate:ammonia adenylyltransferase

Pathway name: adenosine 5'-phosphoramidate biosynthesis

Identifier: PWY-6794
